SynGO synapse annotation of Sema7a
GO-CAM causal activity model. Organism: Mus musculus.
Rationale: Figure 5: Sema7A is required for maturation of GABAergic inhibitory synapses. "Whereas the AMPA/GABA current ratio in P4-P6 Sema7A-KO mice was not significantly different from WT, this ratio was significantly larger in Sema7A-KO mice compared with WT by P14-P16 (Fig. 5 G and H). This increase in the AMPA/GABA ratio likely results from decreased inhibition but not from increased excitation in Sema7A-KO mice (average absolute amplitude for IPSC was 23.97 ± 1.96 in WT and 15.91 ± 0.64 in Sema7A-KO, and average absolute amplitude for EPSC was 23.21 ± 1.12 in WT and 17.41 ± 1.04 in Sema7A-KO for currents between 0 and 100 pA, with an average of three cells each per genotype). Decreased synaptic levels of GAD and an absence of change in GluA1 or GluA2 receptor expression (Fig. 5A and Fig. S4A) support that the abnormal excitatory-to-inhibitory ratio is driven principally by decreased feed-forward inhibition. Consistent with a decrease in the number of GABA release sites, the frequency of spontaneous IPSCs recorded from mutant spiny stellate cells was decreased significantly compared with that recorded from WT spiny stellate cells (Fig. 5 I and J).". Experimental description: M&M: "EM. P9 mice were perfused with 2% paraformaldehyde and 2% glutaraldehyde; L4 in S1 was dissected and processed for postembedding immunogold EM using a freeze substitution protocol"
Gene products: Sema7a

Annotated activities:
1. activity of Sema7a [confocal microscopy, knockout, patch-clamp recording: PMID 25201975]
   part of: regulation of synapse maturation (occurs in GABA-ergic synapse (part of dorsal plus ventral thalamus)) [PMID 25201975]